Pathway figure: An invertebrate-specific and immune-responsive microRNA augments oyster haemocyte phagocytosis by targeting CgIKB2
Paper: An invertebrate-specific and immune-responsive microRNA augments oyster haemocyte phagocytosis by targeting CgIκB2. Hao Chen, et al. Sci Rep. 2016;6:29591. PMC4941716, F5

Caption: Given the expression changes of cgi-miR-2d and CgIκB2, it was suggested that CgIκB2 could be modulated post-transcriptionally by up-regulated cgi-miR-2d at the early stage of V. splendidus infection and led to the inhibition of NF-κB pathway activation as well as the promotion of haemocyte phagocytosis. At the late stage of V. splendidus challenge, expression of cgi-miR-2d was repressed while that of CgIκB2 was up-regulated to disadvantage both NF-κB pathway and haemocyte phagocytosis. Moreover, apoptosis could also be regulated by cgi-miR-2d, which was conserved among miR-2 family yet not dominant during V. splendidus challenge, indicating the existence of other unknown modulatory pathways.
